reduced [cytochrome P450] (cpd42738) in ModelSEED biochemistry

Formed in:
- NADPH + 2 oxidized [cytochrome P450] <=> NADP + H+ + 2 reduced [cytochrome P450] (rxn49591)
- NADH + 2 oxidized [cytochrome P450] <=> NAD + H+ + 2 reduced [cytochrome P450] (rxn54285)